Pathway figure: The two enzymatic pathways generating inorganic phosphate (Pi) as a result of LPA degradation
Paper: Lipid phosphate phosphatase inhibitors locally amplify lysophosphatidic acid LPA1 receptor signalling in rat brain cryosections without affecting global LPA degradation. Niina Aaltonen, et al. BMC Pharmacol. 2012;12:7-7. PMC3418163, F1
Text mining of the figure suggests these Homo sapiens genes: MAG, ACY1, LPA

Caption: The two enzymatic pathways generating inorganic phosphate (Pi) as a result of LPA degradation. In the LPA → MAG → G pathway, lipid phosphate phosphatases (LPPs) dephosphorylate LPA resulting in the generation of equimolar amounts of monoacylglycerol (MAG) and Pi. MAG is further hydrolyzed by monoglyceride lipase (MGL), resulting in cleavage of the acyl moiety and the formation of glycerol (G). In the LPA → GP → G pathway, lysophospholipases (LPLs) catalyze the deacylation of LPA with the concomitant formation of glycerophosphate (GP). GP can be further metabolized by GP phosphatase (GPase) activity thereby generating equimolar amounts of Pi and G.
